RPL12: innate immunity interactions
Curated in InnateDB. Organism: Homo sapiens.

- APP physically associates with RPL12 (physical association). protein array, PMID 21832049